MNXR163170: Ursocholic acid ABC bile acid transporter

Reaction: ursocholate (MNXM10417) [side 1] + H(+) (MNXM1) [side 2] + ADP (MNXM40333) [side 2] + phosphate (MNXM9) [side 2] = ursocholate (MNXM10417) [side 2] + ATP (MNXM3) [side 2] + H2O (WATER) [side 2]
Mass and charge balanced. Transport between compartments.
Compounds:
- ursocholate (MNXM10417; chebi:137880), C24H39O5, charge -1, SMILES C[C@H](CCC(=O)[O-])[C@H]1CC[C@H]2[C@@H]3[C@@H](O)C[C@@H]4C[C@H](O)CC[C@]4(C)[C@H]3C[C@H](O)[C@]12C
- H(+) (MNXM1; mnx:PROTON), H, charge 1, SMILES [H+]
- ADP (MNXM40333; chebi:456216), C10H12N5O10P2, charge -3, SMILES NC1=NC=NC2=C1N=CN2[C@@H]1O[C@H](COP(=O)([O-])OP(=O)([O-])[O-])[C@@H](O)[C@H]1O
- phosphate (MNXM9; chebi:43474), HO4P, charge -2, SMILES [H]OP(=O)([O-])[O-]
- ATP (MNXM3; chebi:30616), C10H12N5O13P3, charge -4, SMILES NC1=NC=NC2=C1N=CN2[C@@H]1O[C@H](COP(=O)([O-])OP(=O)([O-])OP(=O)([O-])[O-])[C@@H](O)[C@H]1O
- H2O (WATER; mnx:WATER), H2O, charge 0, SMILES [H]O[H]

The same reaction in each source database:
- BiGG UCHOLabc (Ursocholic acid ABC bile acid transporter): ADP C10H12N5O10P2 [cytosol] + H+ [cytosol] + Phosphate [cytosol] + Ursocholic acid; 3alpha,7beta,12alpha-Trihydroxy-5beta-cholan-24-oic acid; 3alpha,7beta,12alpha-Trihydroxy-5beta-cholanic acid; 7beta-Hydroxyisocholic acid; 7-Epicholic acid [extracellular] = ATP C10H12N5O13P3 [cytosol] + H2O H2O [cytosol] + Ursocholic acid; 3alpha,7beta,12alpha-Trihydroxy-5beta-cholan-24-oic acid; 3alpha,7beta,12alpha-Trihydroxy-5beta-cholanic acid; 7beta-Hydroxyisocholic acid; 7-Epicholic acid [cytosol]
- VMH UCHOLabc: Water [cytosol] + ATP [cytosol] + Ursocholate [cytosol] => h [cytosol] + ADP [cytosol] + hydrogenphosphate [cytosol] + Ursocholate [extracellular]
